Bmp8b (MGI:MGI:107335)
GO-CAM causal activity model. Organism: Mus musculus.

Annotated activities:
- Bmp8b has cytokine activity [author statement supported by traceable reference: PMID 8682296]
- Bmp8b acts causally upstream of or within transforming growth factor beta receptor signaling pathway [author statement supported by traceable reference: PMID 8682296]
- Bmp8b acts causally upstream of or within spermatogenesis [mutant phenotype: PMID 8682296]